Organism: Lactobacillaceae
Source: RegPrecise 3
Regulator type: RNA regulatory element
Genomes: Leuconostoc mesenteroides subsp. mesenteroides ATCC 8293 (20 genes); Oenococcus oeni PSU-1 (9 genes); Lactobacillus plantarum WCFS1 (16 genes); Lactobacillus johnsonii NCC 533 (5 genes); Lactobacillus acidophilus NCFM (7 genes); Pediococcus pentosaceus ATCC 25745 (4 genes); Lactobacillus sakei subsp. sakei 23K (3 genes); Lactobacillus delbrueckii subsp. bulgaricus ATCC BAA-365 (6 genes); Lactobacillus casei ATCC 334 (8 genes); Lactobacillus fermentum IFO 3956 (13 genes); Lactobacillus salivarius subsp. salivarius UCC118 (5 genes); Lactobacillus brevis ATCC 367 (5 genes); Lactobacillus helveticus DPC 4571 (6 genes); Lactobacillus reuteri JCM 1112 (12 genes); Lactobacillus rhamnosus GG (7 genes)

Regulated gene orthologs, most conserved first:
- metQ (Methionine ABC transporter substrate-binding protein): 15 of 15 genomes (LEUM_0431, OEOE_1054, lp_2350, LJ1408, LBA1395, PEPE_1309, LSA1114, LBUL_0723, LSEI_0411, LAF_0053, LSL_0130, LVIS_1957, lhv_0960, LAR_0184, LGG_00500)
- metN (Methionine ABC transporter ATP-binding protein): 15 of 15 genomes (LEUM_0428, OEOE_1056, lp_2352, LJ1407, LBA0905, PEPE_1311, LSA1116, LBUL_0724, LSEI_1178, LAF_0054, LSL_0131, LVIS_1956, lhv_0961, LAR_0183, LGG_01197)
- metP (Methionine ABC transporter permease protein): 15 of 15 genomes (LEUM_0427, OEOE_1055, lp_2351, LJ1406, LBA0906, PEPE_1310, LSA1115, LBUL_0725, LSEI_1179, LAF_0055, LSL_0132, LVIS_1955, lhv_0962, LAR_0182, LGG_01198)
- metE2 (Methionine synthase II, vitamin-B12 independent (EC 2.1.1.14)): 11 of 15 genomes (LEUM_1801, OEOE_1718, lp_3283, LJ0632, LBA1080, PEPE_0496, LSEI_0764, LAF_0302, LSL_0129, LVIS_0258, LAR_1752)
- rhc (S-ribosylhomocysteine lyase (EC 4.4.1.21) / Autoinducer-2 production protein LuxS): 7 of 15 genomes (LJ0631, LBA1081, LBUL_1233, LSEI_0765, LAF_1600, lhv_1913, LAR_1486)
- metE (5-methyltetrahydropteroyltriglutamate--homocysteine methyltransferase (EC 2.1.1.14)): 6 of 15 genomes (LEUM_1794, lp_1375, LBUL_1232, LSEI_0625, lhv_1914, LGG_00597)
- hmrB (N-acyl-L-amino acid amidohydrolase): 5 of 15 genomes (LEUM_0429, OEOE_1719, LAF_0056, LSL_0133, LAR_0181)
- metF (5,10-methylenetetrahydrofolate reductase (EC 1.5.1.20)): 4 of 15 genomes (LEUM_1795, lp_1374, LSEI_0624, LGG_00596)
- metA (Homoserine O-succinyltransferase (EC 2.3.1.46)): 3 of 15 genomes (LEUM_1806, lp_2537, LAF_0826)
- metI (Cystathionine gamma-synthase (EC 2.5.1.48)): 3 of 15 genomes (LEUM_1805, lp_2634, LAF_0815)
- oppA (ABC-type oligopeptide transport system, periplasmic component): 3 of 15 genomes (LBA1961, LBUL_0325, LVIS_2175)
- mdh (Predicted metal-dependent hydrolase): 2 of 15 genomes (LEUM_0115, LAR_1029)
- metY (O-acetylhomoserine sulfhydrylase (EC 2.5.1.49) / O-succinylhomoserine sulfhydrylase (EC 2.5.1.48)): 2 of 15 genomes (LEUM_1799, lp_2536)
- mtsA (Substrate-specific component MtsA of methionine-regulated ECF transporter): 2 of 15 genomes (LEUM_1974, lp_0150)
- mtsB (Duplicated ATPase component MtsB of energizing module of methionine-regulated ECF transporter): 2 of 15 genomes (LEUM_1973, lp_0149)
- mtsC (Transmembrane component MtsC of energizing module of methionine-regulated ECF transporter): 2 of 15 genomes (LEUM_1972, lp_0148)
- hom (Homoserine dehydrogenase (EC 1.1.1.3)): 2 of 15 genomes (lp_2535, LAF_0825)
- metQ2 (Methionine ABC transporter substrate-binding protein): 2 of 15 genomes (LAF_0793, LAR_1132)
- msrA (Peptide methionine sulfoxide reductase MsrA (EC 1.8.4.11)): 2 of 15 genomes (LAF_0794, LAR_1131)
- mmuM (Homocysteine S-methyltransferase (EC 2.1.1.10)): 2 of 15 genomes (lhv_1172, LAR_0993)
- metC (Cystathionine beta-lyase): 1 of 15 genomes (LEUM_1804)
- hcp (hypothetical protein): 1 of 15 genomes (LEUM_1975)
- metB (Cystathionine gamma-lyase (EC 4.4.1.1)): 1 of 15 genomes (LAF_0814)

Regulog: T-box(Met) - Lactobacillaceae
Biological process: Amino acid metabolism
Effector: Met-tRNA
Regulator family: RF00230
